Candidate Homo sapiens genes, from OCR of the figure and alias matching: STAT1, STAT3, STAT4, ICAM1, CXCL9, CXCL10, CXCL11, RUNX1, FOXP3, EGR2, CXCR3, BATF, GATA3, IL13, IL4

Caption: Dual pro‐ and anti‐inflammatory roles of IL‐27 in T‐cell subsets via the JAK‐STAT pathway. This diagram highlights the JAK‐STAT signaling pathway as a critical intracellular hub that dictates whether T‐cell subsets perform pro‐inflammatory or anti‐inflammatory functions depending on the specific microenvironment. The left panel (red) depicts its pro‐inflammatory roles, while the right panel (blue) shows its anti‐inflammatory roles. The pro‐inflammatory mechanisms of the IL‐27/STAT axis include enhancing Th1 cell differentiation, stimulating Th17‐mediated inflammation in specific contexts, inhibiting Treg development, and augmenting CD8+ T‐cell cytotoxicity. Conversely, its anti‐inflammatory mechanisms involve stimulating IL‐10 secretion from Th1 cells, suppressing the differentiation of Th17 and Th2 cells, promoting Treg cell function, and inducing the generation of Tr1 cells (created with Figdraw, https://www.figdraw.com). OVA: ovalbumin; IFN: interferon; IL: interleukin; STAT: signal transducer and activator of transcription; ICAM‐1: intercellular adhesion molecule‐1; RA: rheumatoid arthritis; CXCL: chemokine (C‐X‐C motif) ligand; PL: preterm labor; CTLA‐4: cytotoxic T‐lymphocyte‐associated protein; Treg: T regulatory; DTH: delayed‐type hypersensitivity; EAE: experimental autoimmune encephalomyelitis; PD‐1: programmed death‐1; PD‐L1: programmed death‐ligand 1; RANKL: receptor activator of nuclear factor‐κB ligand; CXCR3: chemokine receptor 3; Tr1: type 1 regulatory T; GATA‐3: GATA binding protein 3; IRF1: interferon regulatory factor 1; BATF: basic leucine zipper ATF‐like transcription factor
Paper: IL‐27: A Double‐Edged Sword in Immune Regulation via JAK‐STAT Orchestration. Xiangqi Zhang, et al. J Immunol Res. 2026;2026(NA). PMC13239342, F2
Pathway figure: Dual pro‐ and anti‐inflammatory roles of IL‐27 in T‐cell subsets via the JAK‐STAT pathway
